Pathway figure: Molecular pathways of oligomeric AB mediated synaptic dysfunction
Paper: Alzheimer's disease: synapses gone cold. Robert M Koffie, et al. Mol Neurodegener. 2011;6:63-63. PMC3178498, Figure 1

Caption: Molecular pathways of oligomeric Aβ mediated synaptic dysfunction. Oligomeric Aβ (oAβ) can induce calcium dyshomeostasis, trigger activation of caspase 3, or modulate the activity of NMDARs either directly or through intermediate molecules (shown as X) involved in the trafficking of NMDAR (e.g. EphB2). Activation of different subtypes of NMDA receptors may trigger different intrasynaptic pathways. Activation of NR2A containing NMDARs may lead to high changes in synaptic calcium concentration ([Ca2+]), which triggers downstream events involving CaMKII and pCREB (not shown), facilitating the induction of LTP, which promotes dendritic spine enlargement. Alternatively, activation of NR2B containing NMDAR may trigger a low rise in intrasynaptic calcium, which is favored by oAβ interactions with synapses (away from dotted line pathway), leading to calcineurin (CaN) activation; oAβ-dependent active caspase 3 can also activate CaN. Activated CaN dephosphorylates GluR subunits of AMPARs promoting internalization of AMPARs from the surface of synapses leading to LTD, which leads to dendritic spine shrinkage. Furthermore, active CaN dephosphorylates cofilin rendering it active to depolymerize dendritic spine actin, which leads to dendritic spine collapse and synapse loss.
